AT1G22180, Sec14p-like phosphatidylinositol transfer family protein (Arabidopsis thaliana)
============================================================

Lipid-related gene in the LIPID MAPS Proteome Database (LMP010198). Gene ID 838823. UniProt Q8VY48, Q9LM14.

Synonyms: F16L1.9; F16L1_9
Similarity: Contains CRAL-TRIO domain. {ECO:0000256 SAAS:SAAS00058760}.
Domains: CRAL-TRIO domain; CRAL/TRIO, N-terminal domain